Reaction: L-dehydroascorbic acid (MNXM1108062) + Peptidyl(2-hydroxyglycine) (MNXM744398) + H2O (WATER) = L-ascorbate (MNXM727871) + O2 (MNXM735438) + Peptidylglycine (MNXM739071)
Not balanced or not checked.
Compounds:
- L-dehydroascorbic acid (MNXM1108062; chebi:27956), C6H6O6, charge 0, SMILES O=C1O[C@H]([C@@H](O)CO)C(=O)C1=O
- Peptidyl(2-hydroxyglycine) (MNXM744398; seedM:cpd37292)
- H2O (WATER; mnx:WATER), H2O, charge 0, SMILES [H]O[H]
- L-ascorbate (MNXM727871; chebi:38290), C6H7O6, charge -1, SMILES O=C1O[C@H]([C@@H](O)CO)C([O-])=C1O
- O2 (MNXM735438; chebi:15379), O2, charge 0, SMILES O=O
- Peptidylglycine (MNXM739071; seedM:cpd12066)

The same reaction in each source database:
- ModelSEED: O2 + L-Ascorbate + H+ + Peptidylglycine = H2O + Dehydroascorbate + Peptidyl(2-hydroxyglycine)

Names: peptidylglycine,ascorbate:oxygen oxidoreductase (2-hydroxylating); Peptidylglycine,ascorbate:oxygen oxidoreductase (2-hydroxylating); R03912; peptidylglycine monooxygenase
EC numbers: 1.14.17.3 (peptidylglycine monooxygenase)
Source identifiers: ModelSEED rxn06524
MetaNetX MNXR152362
